Organism: Schizosaccharomyces pombe (strain 972 / ATCC 24843) (Fission yeast)

Sub-pathway: sulfite from sulfate
Step 1 of 3: Sulfate adenylyltransferase, gene sua1, UniProt P78937, EC 2.7.7.4
  sulfate + ATP + H(+) = adenosine 5'-phosphosulfate + diphosphate [RHEA:18133]
  Location: Cytoplasm
  Evidence for the pathway: by sequence model
Step 2 of 3: Adenylyl-sulfate kinase, gene met14, UniProt Q9P7G9, EC 2.7.1.25
  adenosine 5'-phosphosulfate + ATP = 3'-phosphoadenylyl sulfate + ADP + H(+) [RHEA:24152]
  Location: Cytoplasm. Nucleus
  Function: Catalyzes the synthesis of activated sulfate. Required for methionine synthesis.
Step 3 of 3: Probable phosphoadenosine phosphosulfate reductase, gene met16, UniProt Q10270, EC 1.8.4.8
  [thioredoxin]-disulfide + sulfite + adenosine 3',5'-bisphosphate + 2 H(+) = [thioredoxin]-dithiol + 3'-phosphoadenylyl sulfate [RHEA:11724]
  Location: Cytoplasm. Nucleus
  Function: The NADP dependent reduction of PAPS into sulfite involves thioredoxin which probably plays the role of a thiol carrier (By similarity). Required for methionine synthesis.

Sub-pathway: hydrogen sulfide from sulfite (NADPH route)
Step 1 of 1: Probable sulfite reductase [NADPH] flavoprotein component, gene SPCC584.01c, UniProt Q09878, EC 1.8.1.2
  hydrogen sulfide + 3 NADP(+) + 3 H2O = sulfite + 3 NADPH + 4 H(+) [RHEA:13801]
  Cofactors: FAD, FMN
  Function: This enzyme catalyzes the 6-electron reduction of sulfite to sulfide. This is one of several activities required for the biosynthesis of L-cysteine from sulfate (By similarity).
Step 1 of 1: Sulfite reductase [NADPH] subunit beta, gene sir1, UniProt Q1K9C2, EC 1.8.1.2
  hydrogen sulfide + 3 NADP(+) + 3 H2O = sulfite + 3 NADPH + 4 H(+) [RHEA:13801]
  Cofactors: siroheme, [4Fe-4S] cluster
  Location: Cytoplasm

Pathway: hydrogen sulfide biosynthesis (sulfur metabolism) in Schizosaccharomyces pombe (strain 972 / ATCC 24843) (Fission yeast).
